YhcF regulon
Clostridium butyricum 5521, RegPrecise 3

Biological process: Multidrug resistance; Multidrug efflux
Regulator family: GntR/Others
Regulator locus tag: CBY_3923
Regulog: YhcF - Clostridia-1
Regulator type: Transcription factor
Size: 3 genes in 1 operons
Method: comparative genomics reconstruction; positions are relative to the first gene's start codon

Regulated operons:
Operon yhcF-yhcG-yhcI
  Site: TTGTATTATAGACTTAGTACAA at -57 (score 5.1)
  yhcF (CBY_3923): Transcriptional regulator, GntR family
  yhcG (CBY_3924): ABC-type multidrug transport system, ATPase component
  yhcI (CBY_3925): ABC-type multidrug transport system, permease component
